saikosaponin D
Sus scrofa, Comparative Toxicogenomics Database, MeSH C025759

Saikosaponin D results in increased expression of protein:
- IFNG, IL2 (PMID 25721049)
